Organism: Homo sapiens
Source: UniProt keyword, keyword

Members (7690):
113, A3GALT2, A4GALT, A4GNT, A6NDX4, A6NNC1, A8MWL6, AADAC, AADACL4, AAK1, AAMP, AATK, ABCA1, ABCA10, ABCA12, ABCA13, ABCA2, ABCA3, ABCA4, ABCA5, ABCA6, ABCA7, ABCA8, ABCA9, ABCB1, ABCB10, ABCB11, ABCB4, ABCB5, ABCB6, ABCB7, ABCB8, ABCB9, ABCC1, ABCC10, ABCC11, ABCC12, ABCC2, ABCC3, ABCC4, ABCC5, ABCC6, ABCC8, ABCC9, ABCD1, ABCD2, ABCD3, ABCD4, ABCG1, ABCG2
ABCG4, ABCG5, ABCG8, ABHD1, ABHD12, ABHD13, ABHD14A, ABHD16A, ABHD17A, ABHD17B, ABHD17C, ABHD2, ABHD3, ABHD6, ABL1, ABO, ABTB3, ACAD11, ACAD9, ACADVL, ACAP1, ACAP2, ACBD3, ACBD5, ACE, ACE2, ACER1, ACER2, ACER3, ACHE, ACKR1, ACKR2, ACKR3, ACKR4, ACOT9, ACP2, ACP3, ACP4, ACSBG1, ACSBG2, ACSL1, ACSL3, ACSL4, ACSL5, ACSL6, ACTN1, ACVR1, ACVR1B, ACVR1C, ACVR2A
ACVR2B, ACVRL1, ACY3, ADA, ADAM10, ADAM11, ADAM12, ADAM15, ADAM17, ADAM18, ADAM19, ADAM2, ADAM20, ADAM21, ADAM22, ADAM23, ADAM28, ADAM29, ADAM30, ADAM32, ADAM33, ADAM7, ADAM8, ADAM9, ADAP2, ADCK2, ADCK5, ADCY1, ADCY10, ADCY2, ADCY3, ADCY4, ADCY5, ADCY6, ADCY7, ADCY8, ADCY9, ADCYAP1R1, ADD1, ADD2, ADD3, ADGRA1, ADGRA2, ADGRA3, ADGRB1, ADGRB2, ADGRB3, ADGRD1, ADGRD2, ADGRE1
ADGRE2, ADGRE3, ADGRE4P, ADGRE5, ADGRF1, ADGRF2P, ADGRF3, ADGRF4, ADGRF5, ADGRG1, ADGRG2, ADGRG3, ADGRG4, ADGRG5, ADGRG6, ADGRG7, ADGRL1, ADGRL2, ADGRL3, ADGRL4, ADGRV1, ADI1, ADIG, ADIPOR1, ADIPOR2, ADORA1, ADORA2A, ADORA2B, ADORA3, ADRA1A, ADRA1B, ADRA1D, ADRA2A, ADRA2B, ADRA2C, ADRB1, ADRB2, ADRB3, ADTRP, AFG1L, AFG3L2, AGER, AGK, AGMO, AGPAT1, AGPAT2, AGPAT3, AGPAT4, AGPAT5, AGPS
AGRN, AGTR1, AGTR2, AGTRAP, AHCYL1, AIF1, AIF1L, AIFM1, AIFM2, AIG1, AJAP1, AJM1, AJUBA, AKAP1, AKAP10, AKAP12, AKAP13, AKAP5, AKAP6, AKAP7, AKIRIN2, AKR1A1, AKT1, AKT2, AKT3, AKTIP, ALAS1, ALAS2, ALCAM, ALDH3A2, ALDH3B1, ALG1, ALG10, ALG10B, ALG11, ALG12, ALG13, ALG14, ALG2, ALG3, ALG5, ALG6, ALG8, ALG9, ALK, ALKAL1, ALKAL2, ALOX12, ALOX15, ALOX15B
ALOX5, ALOX5AP, ALPG, ALPI, ALPK2, ALPL, ALPP, AMBP, AMER1, AMER2, AMER3, AMFR, AMHR2, AMIGO1, AMIGO2, AMIGO3, AMN, AMPH, ANK1, ANK2, ANK3, ANKAR, ANKFY1, ANKH, ANKLE2, ANKRA2, ANKRD13A, ANKRD13B, ANKRD13C, ANKRD13D, ANKRD24, ANKRD27, ANKRD46, ANO1, ANO10, ANO2, ANO3, ANO4, ANO5, ANO6, ANO7, ANO8, ANO9, ANOS1, ANPEP, ANTKMT, ANTXR1, ANTXR2, ANTXRL, ANXA1
ANXA13, ANXA4, AOC1, AOC2, AOC3, AP1B1, AP1G1, AP1G2, AP1M1, AP1M2, AP1S1, AP1S2, AP1S3, AP2A1, AP2A2, AP2B1, AP2M1, AP2S1, AP3B1, AP3B2, AP3D1, AP3M1, AP3M2, AP3S1, AP3S2, AP4B1, AP4E1, AP4M1, AP4S1, AP5M1, AP5S1, APBB1, APBB1IP, APC, APCDD1, APCDD1L, APH1A, APH1B, APLNR, APLP1, APLP2, APMAP, APOBR, APOLD1, APOO, APOOL, APP, APPBP2, APPL1, APPL2
APRG1, AQP1, AQP10, AQP11, AQP12A, AQP12B, AQP2, AQP3, AQP4, AQP5, AQP6, AQP7, AQP7B, AQP8, AQP9, ARAP1, ARAP3, ARB2BP, ARC, ARCN1, AREG, ARF1, ARF4, ARF5, ARF6, ARFGAP2, ARFGAP3, ARFGEF1, ARFGEF2, ARFGEF3, ARFIP1, ARFIP2, ARHGAP10, ARHGAP15, ARHGAP17, ARHGAP21, ARHGAP26, ARHGAP27, ARHGAP32, ARHGAP35, ARHGAP45, ARHGAP5, ARHGEF1, ARHGEF11, ARHGEF12, ARHGEF18, ARHGEF2, ARHGEF25, ARHGEF28, ARHGEF39
ARHGEF4, ARIH2OS, ARL1, ARL13B, ARL3, ARL4A, ARL4C, ARL4D, ARL6, ARL6IP1, ARL6IP5, ARL6IP6, ARL8A, ARL8B, ARLN, ARMC1, ARMC10, ARMC12, ARMCX1, ARMCX2, ARMCX3, ARMCX4, ARMCX6, ARMH3, ARMH4, ARRB1, ARRB2, ARRDC1, ARRDC3, ARRDC4, ARRDC5, ARSH, ART1, ART3, ART4, ARV1, ASAH2, ASAP1, ASAP2, ASGR1, ASGR2, ASIC1, ASIC2, ASIC3, ASIC4, ASIC5, ASPH, ASPHD1, ASPHD2, ASPRV1
ASPSCR1, ASTL, ASTN1, ASTN2, ATAD1, ATAD3A, ATAD3B, ATAT1, ATF2, ATF4, ATF6, ATF6B, ATG12, ATG14, ATG16L1, ATG2A, ATG2B, ATG5, ATG9A, ATG9B, ATL1, ATL2, ATL3, ATP10A, ATP10B, ATP10D, ATP11A, ATP11B, ATP11C, ATP12A, ATP13A1, ATP13A2, ATP13A3, ATP13A4, ATP13A5, ATP1A1, ATP1A2, ATP1A3, ATP1A4, ATP1B1, ATP1B2, ATP1B3, ATP1B4, ATP2A1, ATP2A2, ATP2A3, ATP2B1, ATP2B2, ATP2B3, ATP2B4
ATP2C1, ATP2C2, ATP4A, ATP4B, ATP5F1A, ATP5F1B, ATP5F1C, ATP5F1D, ATP5F1E, ATP5F1EP2, ATP5MC1, ATP5MC2, ATP5MC3, ATP5ME, ATP5MF, ATP5MG, ATP5MGL, ATP5MJ, ATP5MK, ATP5PB, ATP5PD, ATP5PF, ATP5PO, ATP6AP1, ATP6AP1L, ATP6AP2, ATP6V0A1, ATP6V0A2, ATP6V0A4, ATP6V0B, ATP6V0C, ATP6V0D1, ATP6V0E1, ATP6V0E2, ATP6V1A, ATP6V1B1, ATP6V1B2, ATP6V1C1, ATP6V1D, ATP6V1E1, ATP6V1F, ATP6V1G1, ATP6V1G2, ATP6V1H, ATP7A, ATP7B, ATP8A1, ATP8A2, ATP8B1, ATP8B2
ATP8B3, ATP8B4, ATP9A, ATP9B, ATPAF1, ATPAF2, ATPSCKMT, ATRAID, ATRN, ATRNL1, ATXN2L, ATXN3, AUP1, AURKA, AVEN, AVL9, AVPR1A, AVPR1B, AVPR2, AWAT1, AWAT2, AXIN1, AXL, AZIN2, AZU1, B3GALNT1, B3GALNT2, B3GALT1, B3GALT2, B3GALT4, B3GALT5, B3GALT6, B3GALT9, B3GAT1, B3GAT2, B3GAT3, B3GLCT, B3GNT2, B3GNT3, B3GNT4, B3GNT5, B3GNT6, B3GNT7, B3GNT8, B3GNT9, B4GALNT1, B4GALNT2, B4GALNT3, B4GALNT4, B4GALT1
B4GALT2, B4GALT3, B4GALT4, B4GALT5, B4GALT6, B4GALT7, B4GAT1, BAALC, BACE1, BACE2, BAD, BAIAP2, BAIAP2L2, BAIAP3, BAK1, BAMBI, BARGIN, BASP1, BAX, BBS1, BBS2, BBS4, BBS5, BBS7, BBS9, BCAM, BCAN, BCAP29, BCAP31, BCL10, BCL2, BCL2L1, BCL2L10, BCL2L11, BCL2L13, BCL2L14, BCL2L2, BCS1L, BDH1, BDKRB1, BDKRB2, BEAN1, BECN1, BEGAIN, BEST1, BEST2, BEST3, BEST4, BET1, BET1L
BFAR, BFSP1, BFSP2, BID, BIK, BIN1, BIN2, BIRC6, BLCAP, BLK, BLNK, BLOC1S1, BLOC1S2, BLOC1S6, BLTP1, BLTP2, BLZF1, BMPR1A, BMPR1B, BMPR2, BNIP1, BNIP3, BNIP3L, BOC, BOK, BORCS5, BORCS6, BORCS7, BORCS8, BPI, BPNT2, BRAF, BRI3, BRI3BP, BRICD5, BROX, BRS3, BRWD1, BSCL2, BSG, BSN, BSND, BSPRY, BST1, BST2, BTC, BTK, BTLA, BTN1A1, BTN2A1
BTN2A2, BTN2A3P, BTN3A1, BTN3A2, BTN3A3, BTNL10P, BTNL2, BTNL3, BTNL8, BTNL9, C10orf105, C11orf24, C11orf87, C14orf132, C16orf54, C17orf78, C18orf15, C19orf12, C19orf18, C1GALT1, C1GALT1C1, C1GALT1C1L, C1QBP, C1orf115, C1orf159, C1orf162, C1orf185, C1orf210, C1orf43, C20orf141, C2CD2, C2CD2L, C2CD5, C2CD6, C2orf74, C2orf88, C2orf92, C3AR1, C3orf18, C3orf20, C3orf33, C3orf80, C5, C5AR1, C5AR2, C6, C6orf50, C6orf89, C7, C8A
C8B, C8G, C8orf17, C9, C9JQL5, C9orf57, C9orf72, CA12, CA14, CA2, CA4, CA9, CABP1, CABP2, CABP7, CABS1, CACFD1, CACHD1, CACNA1A, CACNA1B, CACNA1C, CACNA1D, CACNA1E, CACNA1F, CACNA1G, CACNA1H, CACNA1I, CACNA1S, CACNA2D1, CACNA2D2, CACNA2D3, CACNA2D4, CACNB1, CACNB2, CACNG1, CACNG2, CACNG3, CACNG4, CACNG5, CACNG6, CACNG7, CACNG8, CADM1, CADM2, CADM3, CADM4, CADPS, CADPS2, CALCOCO2, CALCR
CALCRL, CALHM1, CALHM2, CALHM3, CALHM4, CALHM5, CALHM6, CALN1, CALU, CALY, CAMK1G, CAMK2B, CAMK2D, CAMK2G, CAMKV, CAMLG, CANT1, CANX, CAP1, CAP2, CAPN1, CAPN2, CAPNS1, CAPNS2, CAPRIN2, CARD11, CARD19, CARMIL1, CARMIL2, CARMIL3, CASD1, CASK, CASP1, CASP4, CASQ1, CASR, CATIP, CATSPER1, CATSPER2, CATSPER3, CATSPER4, CATSPERB, CATSPERD, CATSPERE, CATSPERG, CATSPERZ, CAV1, CAV2, CAV3, CAVIN1
CAVIN2, CAVIN3, CAVIN4, CBARP, CBFA2T3, CBL, CBLN1, CCDC107, CCDC136, CCDC163, CCDC167, CCDC168, CCDC188, CCDC198, CCDC25, CCDC32, CCDC47, CCDC51, CCDC78, CCDC88A, CCDC88B, CCDC90B, CCDC91, CCKAR, CCKBR, CCND1, CCND2, CCNI, CCNY, CCNYL1, CCPG1, CCR1, CCR10, CCR2, CCR3, CCR4, CCR5, CCR6, CCR7, CCR8, CCR9, CCRL2, CCZ1, CCZ1B, CD101, CD109, CD14, CD151, CD160, CD163
CD163L1, CD164, CD164L2, CD177, CD180, CD19, CD1A, CD1B, CD1C, CD1D, CD1E, CD2, CD200, CD200R1, CD200R1L, CD207, CD209, CD22, CD226, CD24, CD244, CD247, CD248, CD27, CD274, CD276, CD28, CD300A, CD300C, CD300E, CD300H, CD300LB, CD300LD, CD300LF, CD300LG, CD302, CD320, CD33, CD34, CD36, CD37, CD38, CD3D, CD3E, CD3G, CD4, CD40, CD40LG, CD44, CD46
CD47, CD48, CD5, CD52, CD53, CD55, CD58, CD59, CD6, CD63, CD68, CD69, CD7, CD70, CD72, CD74, CD79A, CD79B, CD80, CD81, CD82, CD83, CD84, CD86, CD8A, CD8B, CD8B2, CD9, CD93, CD96, CD99, CD99L2, CDAN1, CDC14C, CDC42, CDC42BPB, CDC42EP1, CDC42EP2, CDC42EP3, CDC42EP4, CDC42EP5, CDC42SE1, CDC42SE2, CDCP1, CDCP2, CDH1, CDH10, CDH11, CDH12, CDH13
CDH15, CDH16, CDH17, CDH18, CDH19, CDH2, CDH20, CDH22, CDH23, CDH24, CDH26, CDH3, CDH4, CDH5, CDH6, CDH7, CDH8, CDH9, CDHR1, CDHR2, CDHR3, CDHR4, CDHR5, CDIP1, CDIPT, CDK14, CDK16, CDK4, CDK5, CDK5R1, CDK5R2, CDK5RAP3, CDKAL1, CDON, CDRT15L2, CDS1, CDS2, CEACAM1, CEACAM19, CEACAM20, CEACAM21, CEACAM3, CEACAM4, CEACAM5, CEACAM6, CEACAM7, CEACAM8, CEBPZOS, CELSR1, CELSR2
CELSR3, CEMIP, CEMIP2, CEND1, CEPT1, CERK, CERS1, CERS2, CERS3, CERS4, CERS5, CERS6, CFAP126, CFAP65, CFAP95, CFC1, CFL1, CFTR, CGAS, CH25H, CHCHD3, CHCHD6, CHDH, CHIC1, CHIC2, CHL1, CHMP1A, CHMP1B, CHMP2A, CHMP2B, CHMP3, CHMP4A, CHMP4B, CHMP4C, CHMP5, CHMP6, CHN2, CHODL, CHP1, CHP2, CHPF, CHPF2, CHPT1, CHRFAM7A, CHRM1, CHRM2, CHRM3, CHRM4, CHRM5, CHRNA1
CHRNA10, CHRNA2, CHRNA3, CHRNA4, CHRNA5, CHRNA6, CHRNA7, CHRNA9, CHRNB1, CHRNB2, CHRNB3, CHRNB4, CHRND, CHRNE, CHRNG, CHST1, CHST10, CHST11, CHST12, CHST13, CHST14, CHST15, CHST2, CHST3, CHST4, CHST5, CHST6, CHST7, CHST8, CHST9, CHSY1, CHSY3, CIB1, CIB2, CIBAR1, CIDEB, CIROP, CISD1, CISD2, CIST1, CKAP4, CKB, CKLF, CKMT1A, CKMT2, CLASP2, CLCA1, CLCA2, CLCA4, CLCC1
CLCN1, CLCN2, CLCN3, CLCN4, CLCN5, CLCN6, CLCN7, CLCNKA, CLCNKB, CLDN1, CLDN10, CLDN11, CLDN12, CLDN14, CLDN15, CLDN16, CLDN17, CLDN18, CLDN19, CLDN2, CLDN20, CLDN22, CLDN23, CLDN24, CLDN25, CLDN3, CLDN34, CLDN4, CLDN5, CLDN6, CLDN7, CLDN8, CLDN9, CLDND1, CLDND2, CLEC10A, CLEC12A, CLEC12B, CLEC14A, CLEC16A, CLEC17A, CLEC1A, CLEC1B, CLEC2A, CLEC2B, CLEC2D, CLEC2L, CLEC4A, CLEC4C, CLEC4D
CLEC4E, CLEC4F, CLEC4G, CLEC4M, CLEC5A, CLEC6A, CLEC7A, CLEC9A, CLECL1P, CLGN, CLIC1, CLIC2, CLIC3, CLIC4, CLIC5, CLIC6, CLINT1, CLIP1, CLIP3, CLMN, CLMP, CLN3, CLN5, CLN6, CLN8, CLPTM1, CLPTM1L, CLRN1, CLRN2, CLRN3, CLSTN1, CLSTN2, CLSTN3, CLTA, CLTB, CLTC, CLTCL1, CLTRN, CLU, CLVS1, CLVS2, CMKLR1, CMKLR2, CMTM1, CMTM2, CMTM3, CMTM4, CMTM5, CMTM6, CMTM7
CMTM8, CNEP1R1, CNGA1, CNGA2, CNGA3, CNGA4, CNGB1, CNGB3, CNIH1, CNIH2, CNIH3, CNIH4, CNKSR1, CNKSR2, CNKSR3, CNMD, CNNM1, CNNM2, CNNM3, CNNM4, CNP, CNPPD1, CNR1, CNR2, CNST, CNTFR, CNTN1, CNTN2, CNTN3, CNTN4, CNTN5, CNTN6, CNTNAP1, CNTNAP2, CNTNAP3, CNTNAP3B, CNTNAP4, CNTNAP5, COA1, COA3, COA8, COBL, COG1, COG2, COG3, COG4, COG5, COG6, COG7, COG8
COL13A1, COL17A1, COL23A1, COL25A1, COL6A2, COLCA1, COLEC12, COMMD1, COMT, COMTD1, COPA, COPB1, COPB2, COPE, COPG1, COPG2, COPZ1, COPZ2, COQ10A, COQ10B, COQ2, COQ3, COQ4, COQ5, COQ6, COQ7, COQ8A, COQ8B, CORIN, CORO1A, CORO1C, CORO7, COX10, COX11, COX14, COX15, COX16, COX18, COX20, COX4I1, COX4I2, COX5A, COX5B, COX6A1, COX6A2, COX6B1, COX6B2, COX6C, COX7A1, COX7A2
COX7A2L, COX7A2P2, COX7B, COX7B2, COX7C, COX8A, COX8C, CPAMD8, CPD, CPE, CPEB1, CPLANE1, CPLX3, CPLX4, CPM, CPNE1, CPNE2, CPNE3, CPNE6, CPNE7, CPO, CPS1, CPT1A, CPT1B, CPT1C, CPT2, CPTP, CR1, CR1L, CR2, CRACR2A, CRAT, CRB1, CRB2, CRB3, CRBN, CRCP, CREB3, CREB3L1, CREB3L2, CREB3L3, CREB3L4, CRELD1, CRHR1, CRHR2, CRIM1, CRIPTO, CRIPTO3, CRK, CRLF2
CRLS1, CRTAM, CSF1, CSF1R, CSF2RA, CSF2RB, CSF3R, CSGALNACT1, CSGALNACT2, CSK, CSMD1, CSMD2, CSMD3, CSNK1D, CSPG4, CSPG5, CT83, CTAGE1, CTAGE15, CTAGE4, CTAGE6, CTAGE8, CTAGE9, CTDNEP1, CTLA4, CTNNA1, CTNNA2, CTNNAL1, CTNNB1, CTNND1, CTNS, CTSB, CTSG, CTSK, CTSL, CTTN, CTXN1, CTXN2, CTXN3, CTXND1, CTXND2, CUBN, CUX1, CUZD1, CWH43, CX3CL1, CX3CR1, CXADR, CXCL16, CXCR1
CXCR2, CXCR3, CXCR4, CXCR5, CXCR6, CXorf1, CXorf66, CYB561, CYB561A3, CYB561D1, CYB561D2, CYB5A, CYB5B, CYB5R1, CYB5R3, CYBA, CYBB, CYBC1, CYBRD1, CYC1, CYLD, CYP11A1, CYP11B1, CYP11B2, CYP17A1, CYP19A1, CYP1A1, CYP1A2, CYP1B1, CYP20A1, CYP21A2, CYP26A1, CYP26B1, CYP26C1, CYP27A1, CYP27B1, CYP27C1, CYP2A13, CYP2A6, CYP2A7, CYP2B6, CYP2C18, CYP2C19, CYP2C8, CYP2C9, CYP2D6, CYP2D7, CYP2E1, CYP2F1, CYP2J2
CYP2R1, CYP2S1, CYP2U1, CYP2W1, CYP39A1, CYP3A4, CYP3A43, CYP3A5, CYP3A7, CYP46A1, CYP4A11, CYP4A22, CYP4B1, CYP4F11, CYP4F12, CYP4F2, CYP4F22, CYP4F3, CYP4F8, CYP4V2, CYP4X1, CYP4Z1, CYP4Z2P, CYP51A1, CYP7A1, CYP7B1, CYP8B1, CYRIA, CYRIB, CYS1, CYSLTR1, CYSLTR2, CYSTM1, CYTH1, CYTH2, CYTH3, CYTH4, CYYR1, DAB2, DAB2IP, DAD1, DAG1, DAGLA, DAGLB, DAPP1, DARS2, DBH, DBNL, DCAF17, DCBLD1
DCBLD2, DCC, DCD, DCHS1, DCHS2, DCST1, DCST2, DCSTAMP, DCT, DCTN2, DCUN1D3, DCXR, DDN, DDOST, DDR1, DDR2, DDRGK1, DDX3X, DEF6, DEFB1, DEFB106B, DEGS1, DEGS2, DELE1, DENND1A, DENND2B, DENND4C, DENND5A, DENND5B, DEPDC5, DEPTOR, DERL1, DERL2, DERL3, DES, DGAT1, DGAT2, DGAT2L6, DGCR2, DGKB, DGKD, DGKE, DGKG, DGKH, DGKI, DGKK, DGKQ, DGKZ, DHCR24, DHCR7
DHDDS, DHFR2, DHH, DHODH, DHRS3, DHRS7, DHRS7B, DHRS7C, DHRS9, DHX37, DIAPH1, DIO1, DIO2, DIO3, DIP2A, DIPK1A, DIPK1B, DIPK1C, DIRAS1, DIRAS2, DIRAS3, DISP1, DISP2, DISP3, DLC1, DLG1, DLG2, DLG4, DLG5, DLGAP1, DLGAP2, DLGAP3, DLGAP4, DLK1, DLK2, DLL1, DLL3, DLL4, DMAC1, DMAC2L, DMD, DMPK, DMTN, DMXL2, DNAJA1, DNAJA2, DNAJA3, DNAJA4, DNAJB12, DNAJB14
DNAJB2, DNAJB4, DNAJC1, DNAJC11, DNAJC13, DNAJC14, DNAJC15, DNAJC16, DNAJC18, DNAJC19, DNAJC22, DNAJC25, DNAJC30, DNAJC4, DNAJC5, DNAJC5B, DNAJC5G, DNAJC9, DNER, DNM1, DNM1L, DNM2, DOC2A, DOC2B, DOCK1, DOCK2, DOCK4, DOCK5, DOCK8, DOCK9, DOK3, DOK7, DOLK, DOLPP1, DOP1A, DOP1B, DPAGT1, DPEP1, DPEP2, DPEP3, DPM2, DPM3, DPP10, DPP4, DPP6, DPY19L1, DPY19L2, DPY19L2P1, DPY19L2P2, DPY19L3
DPY19L4, DPYSL2, DRAM1, DRAM2, DRD1, DRD2, DRD3, DRD4, DRD5, DRP2, DSC1, DSC2, DSC3, DSCAM, DSCAML1, DSE, DSEL, DSG1, DSG2, DSG3, DSG4, DSP, DST, DSTYK, DTL, DTNA, DTNB, DTNBP1, DTX3L, DUOX1, DUOX2, DUOXA1, DUOXA2, DUSP15, DUSP18, DUSP21, DVL1, DVL2, DYM, DYNAP, DYNC1LI1, DYNC2H1, DYNLT2, DYSF, DYTN, EBAG9, EBP, EBPL, ECE1, ECE2
ECEL1, ECRG4, ECSCR, EDA, EDA2R, EDAR, EDEM1, EDNRA, EDNRB, EEA1, EEF1A1, EEF1A2, EEF1AKMT4-ECE2, EEIG1, EFCAB7, EFHD1, EFHD2, EFNA1, EFNA2, EFNA3, EFNA4, EFNA5, EFNB1, EFNB2, EFNB3, EFR3A, EFR3B, EGF, EGFR, EHBP1, EHD1, EHD2, EHD3, EHD4, EI24, EIF2AK3, EIF4A1, EIF5A, EIF5A2, EIF5AL1, ELAPOR1, ELAPOR2, ELFN1, ELFN2, ELMO1, ELMO2, ELOVL1, ELOVL2, ELOVL3, ELOVL4
ELOVL5, ELOVL6, ELOVL7, EMB, EMC1, EMC10, EMC2, EMC3, EMC4, EMC6, EMC7, EMC8, EMC9, EMCN, EMD, EMP1, EMP2, EMP3, ENG, ENO1, ENO2, ENOX1, ENOX2, ENPEP, ENPP1, ENPP3, ENPP4, ENPP5, ENPP6, ENPP7, ENTPD1, ENTPD2, ENTPD3, ENTPD4, ENTPD6, ENTPD7, ENTPD8, ENTREP1, ENTREP2, ENTREP3, EPB41L2, EPB41L3, EPB41L5, EPB42, EPCAM, EPGN, EPHA1, EPHA10, EPHA2, EPHA3
EPHA4, EPHA5, EPHA6, EPHA7, EPHA8, EPHB1, EPHB2, EPHB3, EPHB4, EPHB6, EPHX1, EPHX3, EPHX4, EPM2A, EPN1, EPOR, EPPK1, EPRS1, EPS15, EPS15L1, EPS8, EQTN, ERAL1, ERAP1, ERAP2, ERAS, ERBB2, ERBB3, ERBB4, ERBIN, ERC1, EREG, ERG28, ERGIC1, ERGIC2, ERGIC3, ERLIN1, ERLIN2, ERLN, ERMAP, ERMARD, ERMP1, ERN1, ERN2, ERO1A, ERO1B, ERRFI1, ERVFC1, ERVFRD-1, ERVK-10
ERVK-18, ERVK-19, ERVK-21, ERVK-24, ERVK-25, ERVK-5, ERVK-6, ERVK-7, ERVK-8, ERVK-9, ERVK13-1, ERVMER34-1, ERVPABLB-1, ERVS71-1, ERVV-1, ERVV-2, ERVW-1, ESAM, ESR1, ESYT1, ESYT2, ESYT3, ETFDH, EVA1A, EVA1B, EVA1C, EVC, EVC2, EVI2A, EVI2B, EWSR1, EXD2, EXOC1, EXOC7, EXOG, EXT1, EXT2, EXTL1, EXTL2, EXTL3, EZR, F11R, F2R, F2RL1, F2RL2, F2RL3, F3, FA2H, FAAH, FAAH2
FABP6, FADS1, FADS2, FADS2B, FADS3, FADS6, FAIM2, FAM107A, FAM118A, FAM120A, FAM151A, FAM156A, FAM162A, FAM162B, FAM163A, FAM163B, FAM168B, FAM169A, FAM170B, FAM171A1, FAM171A2, FAM171B, FAM174A, FAM174B, FAM174C, FAM187A, FAM187B, FAM200A, FAM209A, FAM209B, FAM20B, FAM20C, FAM210A, FAM210B, FAM234A, FAM234B, FAM241A, FAM241B, FAM83B, FAM83F, FAM87A, FAM8A1, FAP, FAR1, FAR2, FARP1, FAS, FASLG, FAT1, FAT2
FAT3, FAT4, FATE1, FAXC, FAXDC2, FBXL2, FBXL4, FBXO2, FBXO45, FBXW7-AS1, FCAMR, FCAR, FCER1A, FCER1G, FCER2, FCGR1A, FCGR1BP, FCGR2A, FCGR2B, FCGR2C, FCGR3A, FCGR3B, FCGRT, FCHO1, FCHO2, FCHSD2, FCMR, FCN1, FCRL1, FCRL2, FCRL3, FCRL4, FCRL5, FCRL6, FDFT1, FDXR, FECH, FER, FER1L5, FER1L6, FERMT1, FERMT2, FES, FEZ1, FFAR1, FFAR2, FFAR3, FFAR4, FGD2, FGD5
FGF13, FGFBP1, FGFR1, FGFR2, FGFR3, FGFR4, FGFRL1, FGR, FIBCD1, FIBP, FICD, FIG4, FILIP1L, FIMP, FIS1, FITM1, FITM2, FKBP11, FKBP1A, FKBP2, FKBP8, FKRP, FKTN, FLCN, FLNC, FLOT1, FLOT2, FLRT1, FLRT2, FLRT3, FLT1, FLT3, FLT3LG, FLT4, FLVCR1, FLVCR2, FMN1, FMN2, FMNL1, FMNL3, FMO1, FMO2, FMO3, FMO4, FMO5, FMO6P, FMR1, FMR1NB, FNBP1, FNBP1L
FNDC10, FNDC3A, FNDC3B, FNDC4, FNDC5, FNDC9, FNIP1, FNIP2, FOLH1, FOLR1, FOLR2, FOXO3, FOXRED1, FPGS, FPR1, FPR2, FPR3, FRAS1, FREM2, FREY1, FRMD3, FRMD5, FRMD6, FRMD8, FRMPD1, FRMPD2, FRRS1, FRRS1L, FRS2, FRS3, FSHR, FUNDC1, FUNDC2, FURIN, FUT1, FUT10, FUT11, FUT2, FUT3, FUT4, FUT5, FUT6, FUT7, FUT8, FUT9, FXYD1, FXYD2, FXYD3, FXYD4, FXYD5
FXYD6, FXYD6P3, FXYD7, FYB2, FYN, FZD1, FZD10, FZD2, FZD3, FZD4, FZD5, FZD6, FZD7, FZD8, FZD9, G6PC1, G6PC2, G6PC3, G6PD, GAA, GAB2, GABARAP, GABARAPL1, GABARAPL2, GABARAPL3, GABBR1, GABBR2, GABRA1, GABRA2, GABRA3, GABRA4, GABRA5, GABRA6, GABRB1, GABRB2, GABRB3, GABRD, GABRE, GABRG1, GABRG2, GABRG3, GABRP, GABRQ, GABRR1, GABRR2, GABRR3, GAD2, GAFA1, GAL3ST1, GAL3ST2
GAL3ST3, GAL3ST4, GALNT1, GALNT10, GALNT11, GALNT12, GALNT13, GALNT14, GALNT15, GALNT16, GALNT17, GALNT18, GALNT2, GALNT3, GALNT4, GALNT5, GALNT6, GALNT7, GALNT8, GALNT9, GALNTL5, GALNTL6, GALR1, GALR2, GALR3, GAP43, GAPDH, GAPT, GAPVD1, GAS1, GAS2, GAS2L2, GASK1A, GASK1B, GATM, GBA1, GBA2, GBF1, GBGT1, GBP1, GBP2, GBP3, GBP4, GBP5, GBP7, GCA, GCC1, GCC2, GCGR, GCHFR
GCNT1, GCNT2, GCNT3, GCNT4, GCNT7, GCSAM, GDAP1, GDE1, GDF5, GDI2, GDPD1, GDPD2, GDPD3, GDPD4, GDPD5, GEM, GET1, GFRA1, GFRA2, GFRA3, GFRA4, GFRAL, GFY, GGA1, GGA2, GGA3, GGCX, GGNBP1, GGT1, GGT3P, GGT5, GGT6, GGT7, GGTA1, GHITM, GHR, GHRHR, GHSR, GIMAP1, GIMAP5, GINM1, GIPC1, GIPR, GJA1, GJA10, GJA3, GJA4, GJA5, GJA8, GJA9
GJB1, GJB2, GJB3, GJB4, GJB5, GJB6, GJB7, GJC1, GJC2, GJC3, GJD2, GJD3, GJD4, GJE1, GK, GK2, GK3, GLCE, GLDN, GLG1, GLIPR1, GLIPR1L1, GLIPR1L2, GLIPR2, GLMP, GLP1R, GLP2R, GLRA1, GLRA2, GLRA3, GLRB, GLT6D1, GLT8D1, GLT8D2, GLUL, GML, GNA11, GNA12, GNA13, GNAI1, GNAI2, GNAI3, GNAL, GNAO1, GNAQ, GNAS, GNAT1, GNAZ, GNB2, GNB5
GNG10, GNG11, GNG12, GNG13, GNG14, GNG2, GNG3, GNG4, GNG5, GNG5B, GNG7, GNG8, GNGT1, GNGT2, GNPAT, GNPNAT1, GNPTAB, GNRHR, GNRHR2, GOLGA1, GOLGA2, GOLGA3, GOLGA4, GOLGA5, GOLGA7, GOLGA7B, GOLGA8A, GOLGA8B, GOLGA8IP, GOLGB1, GOLIM4, GOLM1, GOLM2, GOLPH3, GOLPH3L, GOLT1A, GOLT1B, GOPC, GORASP1, GORASP2, GOSR1, GOSR2, GOT2, GP1BA, GP1BB, GP2, GP5, GP6, GP9, GPA33
GPAA1, GPAM, GPAT2, GPAT3, GPAT4, GPBAR1, GPC1, GPC2, GPC3, GPC4, GPC5, GPC6, GPER1, GPHN, GPIHBP1, GPM6A, GPM6B, GPNMB, GPR101, GPR107, GPR108, GPR119, GPR12, GPR132, GPR135, GPR137, GPR137B, GPR137C, GPR139, GPR141, GPR142, GPR143, GPR146, GPR148, GPR149, GPR15, GPR150, GPR151, GPR152, GPR153, GPR155, GPR156, GPR157, GPR158, GPR160, GPR161, GPR162, GPR17, GPR171, GPR173
GPR174, GPR176, GPR179, GPR18, GPR180, GPR182, GPR183, GPR19, GPR20, GPR21, GPR22, GPR25, GPR26, GPR27, GPR3, GPR31, GPR32, GPR32P1, GPR33, GPR34, GPR35, GPR37, GPR37L1, GPR39, GPR4, GPR42, GPR45, GPR50, GPR52, GPR55, GPR6, GPR61, GPR62, GPR63, GPR65, GPR68, GPR75, GPR78, GPR82, GPR83, GPR84, GPR85, GPR87, GPR88, GPR89A, GPR89B, GPRC5A, GPRC5B, GPRC5C, GPRC5D
GPRC6A, GPRIN1, GPSM1, GPSM2, GPX8, GRAMD1A, GRAMD1B, GRAMD1C, GRAMD2A, GRAMD4, GRAP, GRB14, GRB7, GREB1, GREB1L, GRHL2, GRIA1, GRIA2, GRIA3, GRIA4, GRID1, GRID2, GRID2IP, GRIK1, GRIK2, GRIK3, GRIK4, GRIK5, GRIN1, GRIN2A, GRIN2B, GRIN2C, GRIN2D, GRIN3A, GRIN3B, GRINA, GRIP1, GRIP2, GRIPAP1, GRK1, GRK2, GRK5, GRK6, GRK7, GRM1, GRM2, GRM3, GRM4, GRM5, GRM6
GRM7, GRM8, GRPR, GSDMA, GSDMB, GSDMC, GSDMD, GSDME, GSG1, GSG1L, GSG1L2, GSK3B, GTSCR1, GUCA1A, GUCA1B, GUCY2C, GUCY2D, GUCY2F, GUF1, GXYLT1, GXYLT2, GYPA, GYPB, GYPC, GYPE, H2BW1, HACD1, HACD2, HACD3, HACD4, HACE1, HADHA, HADHB, HAS1, HAS2, HAS3, HAVCR1, HAVCR2, HAX1, HBEGF, HCAR1, HCAR2, HCAR3, HCCS, HCK, HCLS1, HCN1, HCN2, HCN3, HCN4
HCRTR1, HCRTR2, HCST, HECTD4, HEG1, HEPACAM, HEPACAM2, HEPH, HEPHL1, HERC1, HERPUD1, HERPUD2, HERVK, HFE, HGS, HGSNAT, HHAT, HHATL, HHIP, HHLA2, HID1, HIDE1, HIGD1A, HIGD1B, HIGD1C, HIGD2A, HIGD2B, HILPDA, HIP1, HIP1R, HJV, HK1, HK2, HKDC1, HLA-A, HLA-B, HLA-C, HLA-DMA, HLA-DMB, HLA-DOA, HLA-DOB, HLA-DPA1, HLA-DPB1, HLA-DQA1, HLA-DQA2, HLA-DQB1, HLA-DQB2, HLA-DRA, HLA-DRB1, HLA-DRB3

Category: Membrane (part 1 of 3)